Pathway figure: Schematic depiction of TRPM8 regulation by A2A- and Beta-adrenoreceptors
Paper: The Transient Receptor Potential Channel TRPM8 Is Inhibited via the α2A Adrenoreceptor Signaling Pathway. Alexis Bavencoffe, et al. J Biol Chem. 2010 Mar 26;285(13):9410-9419. PMC2843190, F7
Possible Homo sapiens genes, matched automatically to the figure's text: TRPM8, ADCY10, PRKACA, ADCY5, ADCY6, ADCY3, ADCY9, ADCY4, PRKACB, ADCY8, PRKAR2A, PRKAR2B, ADCY2, ADCY1, ADCY7, PRKAR1B, PRKAR1A, PRKACG

Caption: Schematic depiction of TRPM8 regulation by α2A- and β-adrenoreceptors. α2A-AR stimulation by clonidine initiates a sequence of intracellular events as follows: Gαi protein activation following clonidine fixation on α2A-AR leads to AC inhibition and decrease of cAMP production. By consequence, PKA transition from an inactive (i-PKA) to an active (PKA) form is reduced. In parallel, the intracellular serine/threonine protein phosphatase 2A (PP2A) dephosphorylates TRPM8 Ser-9 and Thr-17 inhibiting the channel activity. This inhibitory pathway can be abolished by stimulation of β-AR with isoproterenol, because it would lead to a stimulation of the Gαs protein coupled to this receptor and to an up-regulation of the adenylate cyclase activity. The subsequent increase in cAMP concentration would potentiate PKA phosphorylation, which will fully maintain the functional activity of TRPM8.
